# hsa-miR-548g-3p

Organism: Homo sapiens
Source: miRTarBase
Content: experimentally tested microRNA to target interactions; genes are those of the organism named

Weak evidence from HITS-CLIP, PMID 19536157 (6):
TIGIT, MACROH2A1, TLR4, KLHL24, SUCO, PGD

Weak evidence from HITS-CLIP, PMID 23313552 (6):
ITPRIPL2 SNX19 SETD1A TLCD5 SMAD2 PIK3CG

Weak evidence from HITS-CLIP, PMID 23824327 (10):
NHSL1, CBY3, SHMT1, PITPNB, ATXN3L, GFRA1, SP9, LNPK, TMPPE, IGF2BP1

Weak evidence from HITS-CLIP, PMID 24906430 (3):
- LYRM7 (LYR motif containing 7)
- CYLC2 (cylicin 2)
- ZRANB1 (zinc finger RANBP2-type containing 1)

Weak evidence from HITS-CLIP, PMID 27418678 (4):
- ACTC1 (actin alpha cardiac muscle 1)
- CCAR1 (cell division cycle and apoptosis regulator 1)
- H2BC8 (H2B clustered histone 8)
- UGGT1 (UDP-glucose glycoprotein glucosyltransferase 1)

Weak evidence from PAR-CLIP, PMID 20371350 (9):
RPS16, TRMT5, HMGN2, SCML2, TMEM135, FEN1, H3-3B, KIF5B, GNA13

Weak evidence from PAR-CLIP, PMID 21572407 (17):
- E2F3 (E2F transcription factor 3)
- VEZF1 (vascular endothelial zinc finger 1)
- PPP2CA (protein phosphatase 2 catalytic subunit alpha)
- HNRNPU (heterogeneous nuclear ribonucleoprotein U)
- ZFP36L1 (ZFP36 like 1 zinc finger CCCH-type)
- DNAJB14 (DnaJ heat shock protein family (Hsp40) member B14)
- LCOR (ligand dependent nuclear receptor corepressor)
- ZNF598 (zinc finger protein 598, E3 ubiquitin ligase)
- TMED4 (transmembrane p24 trafficking protein 4)
- ZNF639 (zinc finger protein 639)
- ZCCHC2 (zinc finger CCHC-type containing 2)
- ASXL2 (ASXL transcriptional regulator 2)
- NUTF2 (nuclear transport factor 2)
- CDC50A (cell division cycle 50 P4-ATPase accessory subunit A)
- STARD3NL (STARD3 N-terminal like)
- GTF2E2 (general transcription factor IIE subunit 2)
- ESYT1 (extended synaptotagmin 1)

Weak evidence from PAR-CLIP, PMID 22012620 (8):
RAG1 TMSB4X SGO1 ELL2 ARF6 TRUB1 OCIAD1 ZNF780A

Weak evidence from PAR-CLIP, PMID 22100165 (4):
MXI1, PACSIN2, RNF152, ZC3HAV1L

Weak evidence from PAR-CLIP, PMID 22291592 (1):
- FAM76A (family with sequence similarity 76 member A)

Weak evidence from PAR-CLIP, PMID 23446348 (5):
ATXN1, ELOVL5, CD164, KLHL15, CREBZF

Weak evidence from PAR-CLIP, PMID 23592263 (11):
COASY, PPP1R15B, GSE1, KANSL1, RREB1, PNRC1, SKIL, VMA21, IPMK, FEM1C, IFITM1

Weak evidence from PAR-CLIP, PMID 24398324 (3):
- BAG4 (BAG cochaperone 4)
- E2F6 (E2F transcription factor 6)
- RPS21 (ribosomal protein S21)

Weak evidence from PAR-CLIP, PMID 26701625 (4):
- DDR2 (discoidin domain receptor tyrosine kinase 2)
- ZBTB22 (zinc finger and BTB domain containing 22)
- MARCHF9 (membrane associated ring-CH-type finger 9)
- GPR107 (G protein-coupled receptor 107)

Weak evidence from PAR-CLIP, PMID 27292025 (4):
- MTDH (metadherin)
- RETREG3 (reticulophagy regulator family member 3)
- ZFAND5 (zinc finger AN1-type containing 5)
- ZNF451 (zinc finger protein 451)
